3H-1,2-Dithiole-3-Thione Protects Lens Epithelial Cells against Fructose-Induced Epithelial-Mesenchymal Transition via Activation of AMPK to Eliminate AKR1B1-Induced Oxidative Stress in Diabetes Mellitus
3H-1,2-Dithiole-3-Thione Protects Lens Epithelial Cells against Fructose-Induced Epithelial-Mesenchymal Transition via Activation of AMPK to Eliminate AKR1B1-Induced Oxidative Stress in Diabetes Mellitus. Tsung-Tien Wu, et al. Antioxidants (Basel). 2021 Jul;10(7):1086. PMC8301018, F5

A summary of EMT function and D3T−downregulated AKR1B1 signaling pathway. (A) Diagram depicting the signal transduction pathways in DM (+) and DM (−) cataract patients. (B), In DM (−) cataract patients, p-AMPKT172 normal function is to regulate SOD2 activity to remove unwanted ROS. However, in DM (+) cataract patients, AKR1B1 inhibits the expression of p-AMPKT172 and promotes SOD2 acetylation to form AcSOD2 which leads to failure of ROS removal. The accumulated ROS induces oxidative stress, which in turn induces EMT progression, leading to the downregulation of epithelial marker and upregulation of mesenchymal markers (red line). In addition, N-cadherin and MMP9 expressions are significantly higher in DM (+) cataract patients. (C) WKY rats fed 10% fructose in drinking water for 8 weeks; or WKY rats fed 10% fructose in drinking water and administered D3T (10 mg/kg/day) via gavage for 8 weeks. (D) Fructose requires AKR1B1 to increase ROS generation (black line), and ROS accumulation further inhibits the expression of p-AMPKT172 and promotes SOD2 acetylation to form AcSOD2. In consequence, accumulated ROS stress induces EMT progression (red line). In contrary, D3T is capable of inhibiting the effect of fructose-activated AKR1B1 signaling cascade.

Candidate Homo sapiens genes, from OCR of the figure and alias matching: CDH1, AKR1B1, SOD2, CDH2, MMP9
